Relations of Homo sapiens HS6ST1 in Comparative Toxicogenomics Database, through Pathway Commons

HS6ST1 is affected by 2,2',4,4',5,5'-hexachlorobiphenyl [PMID 20638727]; 3'-amino-3'-deoxy-N(6),N(6)-dimethyladenosine [PMID 15585670]; 4-phenylbutyric acid [PMID 14583596]; N(alpha)-methyl-L-tryptophan [PMID 31054353]; aflatoxin B1 [PMID 30157460]; all-trans-retinoic acid [PMID 33167477]; aristolochic acid A [PMID 33212167]; benzo[a]pyrene [PMID 27901495]; benzo[e]pyrene [PMID 30157460]; butanal [PMID 26079696]; doxorubicin [PMID 29803840]; lead(0) [PMID 19921347]; methapyrilene [PMID 30157460]; nickel sulfate [PMID 22714537]; niclosamide [PMID 36318118]; paracetamol [PMID 29067470]; potassium chromate [PMID 22714537]; progesterone [PMID 18037150]; silicon dioxide [PMID 25895662]; sodium arsenite [PMID 22714537]; sunitinib [PMID 31533062]; urethane [PMID 28818685]; valproic acid [PMID 29154799].